A KEGG ortholog group

[Pathways]
- Renin-angiotensin system (map04614)
- Renin secretion (map04924)
- Diabetic cardiomyopathy (map05415)

[Diseases]
- Autosomal dominant tubulointerstitial kidney disease (H00541)
- Renal tubular dysgenesis (H00575)
- Familial juvenile hyperuricemic nephropathy (H02011)

[Functional classification]
- KEGG Orthology (KO) > Brite Hierarchies > Protein families: metabolism > Peptidases and inhibitors
- Enzymes > 3. Hydrolases > 3.4  Acting on peptide bonds (peptidases) > 3.4.23  Aspartic endopeptidases > 3.4.23.15  this ortholog
- Peptidases and inhibitors > Aspartic peptidases > Family A1: pepsin family

The ortholog described above: renin
KEGG ortholog K01380
Symbol: REN
EC: 3.4.23.15

[Genes in model organisms]
- Homo sapiens (human): REN
- Mus musculus (house mouse): Ren1, Ren2
- Rattus norvegicus (rat): Ren
- Danio rerio (zebrafish): ren

[References]
- Soubrier F et al. Segmental homology between the promoter region of the human renin gene and the mouse ren1 and ren2 promoter regions. Gene 41:85-92 (1986) PMID:3516796
- Dhanaraj V et al. X-ray analyses of peptide-inhibitor complexes define the structural basis of specificity for human and mouse renins. Nature 357:466-72 (1992) PMID:1608447
